MNXR205227: reaction in the MetaNetX namespace

Reaction: (5Z,8Z,11Z,14Z)-eicosatetraenoate (MNXM1107770) + 2 H(+) (MNXM1) + O2 (MNXM735438) + NADPH (MNXM738702) = 11-HETE (MNXM1369106) + NADP(+) (MNXM5) + H2O (WATER)
Mass and charge balanced.
Compounds:
- (5Z,8Z,11Z,14Z)-eicosatetraenoate (MNXM1107770; chebi:32395), C20H31O2, charge -1, SMILES CCCCC/C=C\C/C=C\C/C=C\C/C=C\CCCC(=O)[O-]
- H(+) (MNXM1; mnx:PROTON), H, charge 1, SMILES [H+]
- O2 (MNXM735438; chebi:15379), O2, charge 0, SMILES O=O
- NADPH (MNXM738702; chebi:57783), C21H26N7O17P3, charge -4, SMILES NC(=O)C1=CN([C@@H]2O[C@H](COP(=O)([O-])OP(=O)([O-])OC[C@H]3O[C@@H](N4C=NC5=C4N=CN=C5N)[C@H](OP(=O)([O-])[O-])[C@@H]3O)[C@@H](O)[C@H]2O)C=CC1
- 11-HETE (MNXM1369106; chebi:72606), C20H32O3, charge 0, SMILES CCCCC/C=C\C=C\C(O)C/C=C\C/C=C\CCCC(=O)O
- NADP(+) (MNXM5; chebi:58349), C21H25N7O17P3, charge -3, SMILES NC(=O)C1=CC=C[N+]([C@@H]2O[C@H](COP(=O)([O-])OP(=O)([O-])OC[C@H]3O[C@@H](N4C=NC5=C4N=CN=C5N)[C@H](OP(=O)([O-])[O-])[C@@H]3O)[C@@H](O)[C@H]2O)=C1
- H2O (WATER; mnx:WATER), H2O, charge 0, SMILES [H]O[H]

The same reaction in each source database:
- VMH HMR_0935: O2 + h + Nicotinamide adenine dinucleotide phosphate - reduced + arachidonate => Water + Nicotinamide adenine dinucleotide phosphate + 11-HETE
